malate dehydrogenase (type 2) (EC 1.1.1.37): catalytic mechanism

Malate dehydrogenase catalysis the readily reversible dehydrogenation of malate to oxaloacetate. As the activated cofactor/substrate complex has a net negative charge, a positive counter-charge is provided by conserved arginines in the active site. By this mechanism, malate dehydrogenase uses charge balancing to achieve fivefold orders of magnitude in discrimination between potential substrates.
Reference protein: Malate dehydrogenase, cytoplasmic, MDH1 (P11708) of Sus scrofa (Pig)
Reaction: (S)-malate(2-) (CHEBI:15589) + NAD(1-) (CHEBI:57540) => oxaloacetate(2-) (CHEBI:16452) + NADH(2-) (CHEBI:57945) + hydron (CHEBI:15378)

Catalytic residues:
- His187 (His186 in PDB 4mdh chain A, CATH 3.90.110.10): proton acceptor, proton donor
- Asp159 (Asp158 in PDB 4mdh chain A, CATH 3.90.110.10): electrostatic stabiliser

Mechanism proposal 1 (rating 3 of 3): The enzyme uses a catalytic Asp-His dyad. The C2 position of malate is situated above the C4 position of the nicotinamide moiety of NAD+. His186 is in position to abstract a proton from the hydroxyl group attached to C2 which then forms a carbonyl group with the transfer of a hydride to NAD+. Thus oxaloacetate and NADH are formed and may leave the active site. Asp158 hydrogen bonds to His186 stabilising the protonated imidazole ring.
Step 1. His186 abstracts a proton from the hydroxyl group of L-malate. A hydride is transferred from L-malate to NAD+ in an aromatic bimolecular nucleophilic addition reaction, forming NADH and the product.
Step 2. In an inferred reaction step His186 is deprotonated to regenerate the native state of the enzyme.
Chemical components: inferred reaction step, overall product formed, native state of enzyme regenerated, hydride transfer, aromatic bimolecular nucleophilic addition, overall reactant used, proton transfer
References: Malate dehydrogenase: A model for structure, evolution, and catalysis (PMID:7849603); The Catalytic Site of Chloroplastic NADP-Dependent Malate Dehydrogenase Contains A His/Asp Pair (PMID:8665917); Structural basis of substrate specificity in malate dehydrogenases: crystal structure of a ternary complex of porcine cytoplasmic malate dehydrogenase, α-Ketomalonate and TetrahydoNAD (PMID:10075524); Refined crystal structure of cytoplasmic malate dehydrogenase at 2.5-.ANG. resolution (PMID:2775751); The presence of a histidine-aspartic acid pair in the active site of 2-hydroxyacid dehydrogenases. X-ray refinement of cytoplasmic malate dehydrogenase. (PMID:6848515)
